Ubiquinone/menaquinone biosynthesis methyltransferase ubiE (ubiE, PA5063)

Organism: Pseudomonas aeruginosa PAO1
General function: Involved in methyltransferase activity
Specific function: Methyltransferase required for the conversion of dimethylmenaquinone (DMKH2) to menaquinone (MKH2) and the conversion of 2-polyprenyl-6-methoxy-1,4-benzoquinol (DDMQH2) to 2-polyprenyl-3-methyl-6-methoxy-1,4-benzoquinol (DMQH2)

Pathways:
Metabolic pathways (pae01100); Ubiquinone and other terpenoid-quinone biosynthesis (pae00130)

Reactions:
2-Phytyl-1,4-naphthoquinone + S-Adenosylmethionine <=> Phylloquinone + S-Adenosylhomocysteine
2-Polyprenyl-6-methoxy-1,4-benzoquinone + S-Adenosylmethionine <=> 2-Polyprenyl-3-methyl-6-methoxy-1,4-benzoquinone + S-Adenosylhomocysteine
2-Octaprenyl-6-methoxy-1,4-benzoquinol + S-adenosyl-L-methionine => 2-Octaprenyl-3-methyl-6-methoxy-1,4-benzoquinol + S-Adenosylhomocysteine + Hydrogen ion

Metabolites:
2-Demethylmenaquinol 8; 2-Demethylmenaquinone 8; 2-Octaprenyl-6-methoxy-1,4-benzoquinol; 6-Methoxy-3-methyl-2-all-trans-octaprenyl-1,4-benzoquinol; Demethylmenaquinol; Demethylmenaquinone-7; Hydrogen ion; Menaquinol 6; Menaquinol 8; Menaquinone; S-Adenosylhomocysteine; S-Adenosylmethionine

Gene Ontology:
Function: catalytic activity; methyltransferase activity; transferase activity; transferase activity, transferring one-carbon groups